# Signaling by Selectin
Organism: Homo sapiens
Source: CellPhoneDB v5

Ligand -> receptor pairs (+ joins subunits):
1. SELE -> GLG1 (ligand-receptor; PMID 11404363)
2. SELPLG -> SELL (ligand-receptor; PMID 8892633, 8896607)
3. SELPLG -> SELP (ligand-receptor; PMID 19118202, 9829984, 12393589)
4. SELPLG -> SELE (ligand-receptor)

Ligand-side genes: SELE (E-selectin); SELPLG (P-selectin glycoprotein ligand 1)
Receptor genes: GLG1 (Golgi apparatus protein 1); SELE (E-selectin); SELL (L-selectin); SELP (P-selectin)